Reaction class: N1a-N1b:*-S4a:R-R
KEGG reaction class RC01537 (atom-type changes at the reaction centre, the different atoms and the matched atoms)

Substrate-product pairs
Amine / Sulfamate

Reactions
3'-Phosphoadenylyl sulfate + Amine <=> Adenosine 3',5'-bisphosphate + Sulfamate (R02809)
